Organism: Homo sapiens

Regulation collected from pathway and interaction resources:
1. AR (Androgen receptor) regulates transcription of [this gene product] [HTRIdb; PMID 20610535]
2. E2F4 (Transcription factor E2F4) regulates transcription of [this gene product] [HTRIdb; PMID 17531812]
3. FOXP3 (Forkhead box protein P3) regulates transcription of [this gene product] [HTRIdb; PMID 20554955]
4. JUN (Transcription factor Jun) induces transcription of [this gene product] [ExTRI, TRRUST, DoRothEA confidence D; PMID 17611094]
5. MEF2C (Myocyte-specific enhancer factor 2C) induces transcription of [this gene product] [Pavlidis2021; PMID 24495128]

Intercellular roles and location: ecm, ecm regulator, extracellular, receptor, secreted, secreted enzyme, secreted peptidase

Target: MMP20
Identifier: O60882
Protein name: Matrix metalloproteinase-20